Enzyme: CASP9
Organism: Homo sapiens
Modification: cleavage
Protein name: Caspase-9

Substrates and sites (the sources may list a subunit or partner of the modifying enzyme):
- VIM: Asp259 [HPRD; PMID 10469173, 11423904, 11514563]